Succinate dehydrogenase [ubiquinone] cytochrome b small subunit, mitochondrial (gene SDHD, UniProt O14521, HMDBP00179, locus 11q23); also called CII-4, CybS, QPs3, Succinate dehydrogenase complex subunit D, Succinate-ubiquinone oxidoreductase cytochrome b small subunit, Succinate-ubiquinone reductase membrane anchor subunit

Organism: Homo sapiens
Location: Mitochondrion inner membrane; Multi-pass membrane protein
General function: Involved in iron ion binding
Specific function: Membrane-anchoring subunit of succinate dehydrogenase (SDH) that is involved in complex II of the mitochondrial electron transport chain and is responsible for transferring electrons from succinate to ubiquinone (coenzyme Q) (By similarity).
Domains: CybS (PF05328)

Reactions:
reaction R02164 (experimental data)

Pathways:
2-ketoglutarate dehydrogenase complex deficiency (SMP00549); Alzheimer disease (map05010); Citrate cycle (TCA cycle) (map00020); Citric Acid Cycle (SMP00057); Congenital lactic acidosis (SMP00546); Fumarase deficiency (SMP00547); Glutaminolysis and Cancer (SMP02298); Huntington disease (map05016); Mitochondrial complex II deficiency (SMP00548); Oxidative phosphorylation (map00190); Oxidative phosphorylation (map00190); Parkinson disease (map05012); Pyruvate dehydrogenase deficiency (E2) (SMP00551); Pyruvate dehydrogenase deficiency (E3) (SMP00550); The oncogenic action of 2-hydroxyglutarate (SMP02291); The oncogenic action of D-2-hydroxyglutarate in  Hydroxygluaricaciduria (SMP02359); The Oncogenic Action of Fumarate (SMP02295); The oncogenic action of L-2-hydroxyglutarate in  Hydroxygluaricaciduria (SMP02358); The Oncogenic Action of Succinate (SMP02292); tricarboxylic acid cycle; Warburg Effect (SMP00654)

Associated metabolites:
Heme; Fe2+; Fumaric acid; Succinic acid (PMID 16374125, 15989954, 16288654, 17520677, 16405730); Sulfide; FAD; QH2; Ubiquinone-1; Ubiquinone-2; Hexachlorophene (PMID 10487417)

Gene Ontology:
Biological process: small molecule metabolic process; tricarboxylic acid cycle; respiratory electron transport chain; mitochondrial electron transport, succinate to ubiquinone
Cellular component: mitochondrial respiratory chain complex II; integral to membrane
Component: integral to membrane; mitochondrial envelope; organelle envelope; envelope; intrinsic to membrane; membrane part; cell part
Function: cation binding; metal ion binding; binding; transition metal ion binding; heme binding; iron ion binding; ion binding
Molecular function: iron ion binding; ubiquinone binding; succinate dehydrogenase activity; heme binding; electron carrier activity
Process: tricarboxylic acid cycle; acetyl-coa catabolic process; acetyl-coa metabolic process; coenzyme metabolic process; cofactor metabolic process; metabolic process; cellular metabolic process

References:
PMID 15489334, PMID 16554811, PMID 18987736, PMID 9533030, PMID 17804857, PMID 10482792, PMID 16303743, PMID 11156372, PMID 10657297, PMID 11343322, PMID 11391796, PMID 11391798, PMID 11526495, PMID 12007193, PMID 14500403, PMID 12000816, PMID 12696072, PMID 15328326, PMID 15032977, PMID 18678321